Oncogenic Notch1 Signalling
Notch signalling in T cell lymphoblastic leukaemia/lymphoma and other haematological malignancies. Jon C. Aster, et al. J Pathol. ;223(2):262-273. PMC2996483, Figure 3

Oncogenic Notch1 Signalling. Signalling pathways downstream of activated Notch1 (ICN1) in T-LL cells are shown. Fbw7 and PTEN are tumour suppressors (*) whose function is often lost, events that increase the consequences of ICN1 signalling. In some tumours, there is evidence that ICN1 stimulates mTOR independently of effects on the PI3K/Akt pathway; this uncharacterized pathway is shown as a dashed line.

Candidate Homo sapiens genes, from OCR of the figure and alias matching: PTEN, IL7R, MTOR
